CRX (cone-rod homeobox)
Homo sapiens, TRRUST v2

Content: regulatory links found by sentence-based text mining and checked by hand

Activated targets (3):
- BEST1 (bestrophin 1): PMID 18849347
- NR2E3 (nuclear receptor subfamily 2 group E member 3): PMID 18294621
- RS1 (retinoschisin 1): PMID 18927113

Repressed targets (1):
- RHO (rhodopsin): PMID 15277472

Targets reported both ways (1):
- RBP3 (retinol binding protein 3): PMID 12409453, 15277472, 11934446
